Reaction: H+ + NADPH + O2 + Tabersonine <-> H2O + NADP+ + Lochnericine (SABIO-RK)

Catharanthus roseus: With reduced flavin or flavoprotein as one donor, and incorporation of one atom of oxygen (EC 1.14.14), TEX1 (A0A343URW6). Source: Two Tabersonine 6,7-Epoxidases Initiate Lochnericine-Derived Alkaloid Biosynthesis in Catharanthus roseus (PMID 29934299).
  - Tabersonine + H+ + O2 + NADPH => H2O + NADP+ + Lochnericine; rate law Michaelis-Menten; recombinant; 30 °C; concentration(unknown compound) 0.74 mg/ml, concentration(NADPH) 0.0005 M, Km(Tabersonine) 2.08e-06 ± 2.2e-07 M, Vmax 2.54e-13 ± 6e-15 mol/s, concentration(Tabersonine) 5e-07 to 5e-05 M
Catharanthus roseus: With reduced flavin or flavoprotein as one donor, and incorporation of one atom of oxygen (EC 1.14.14), TEX2 (A0A343URW7). Source: Two Tabersonine 6,7-Epoxidases Initiate Lochnericine-Derived Alkaloid Biosynthesis in Catharanthus roseus (PMID 29934299).
  - Tabersonine + O2 + H+ + NADPH => H2O + NADP+ + Lochnericine; rate law Michaelis-Menten; recombinant; 30 °C; concentration(unknown compound) 0.74 mg/ml, concentration(Tabersonine) 5e-07 to 5e-05 M, concentration(NADPH) 0.0005 M, Vmax 1.08e-13 ± 2e-15 mol/s, Km(Tabersonine) 6.45e-06 ± 3.7e-07 M